iRC1080: Carbon fixation
Organism: Chlamydomonas reinhardtii
13 reactions and 19 genes.

1. L-alanine transaminase, EC 2.6.1.2
   2-Oxoglutarate + L-Alanine <=> L-Glutamate + Pyruvate  (cytosol)
   Genes: CRv4_Au5_s10_g680_t1 or CRv4_Au5_s6_g13094_t1

2. Sedoheptulose 1,7-bisphosphate D-glyceraldehyde-3-phosphate-lyase, EC 4.1.2.13
   Dihydroxyacetone phosphate + D-Erythrose 4-phosphate => Sedoheptulose 1,7-bisphosphate  (chloroplast)
   Genes: CRv4_Au5_s1_g1108_t1 or CRv4_Au5_s2_g8669_t1

3. Sedoheptulose-bisphosphatase, EC 3.1.3.11, 3.1.3.37
   H2O + Sedoheptulose 1,7-bisphosphate => Phosphate + Sedoheptulose 7-phosphate  (chloroplast)
   Genes: CRv4_Au5_s3_g10858_t1

4. Glyceraldehyde-3-phosphate dehydrogenase (NADP+) (phosphorylating), EC 1.2.1.13, 1.2.1.59
   3-Phospho-D-glyceroyl phosphate + H+ + NADPH => Glyceraldehyde 3-phosphate + NADP+ + Phosphate  (chloroplast)
   Genes: CRv4_Au5_s1_g1191_t1

5. Carbonate dehydratase (HCO3 equilibration reaction), irreversible, chloroplast, EC 4.2.1.1
   H+ + Bicarbonate => CO2 + H2O  (chloroplast)
   Genes: CRv4_Au5_s9_g15785_t1

6. HCO3 equilibration reaction, EC 4.2.1.1
   CO2 + H2O <=> H+ + Bicarbonate  (cytosol)
   Genes: CRv4_Au5_s13_g5206_t2 or CRv4_Au5_s4_g11737_t1 or CRv4_Au5_s4_g11738_t1

7. HCO3 equilibration reaction, EC 4.2.1.1
   CO2 + H2O <=> H+ + Bicarbonate  (mitochondria)
   Genes: CRv4_Au5_s9_g15788_t1

8. Malate dehydrogenase (NADP+), EC 1.1.1.82, 1.1.1.299
   H+ + NADPH + Oxaloacetate => L-Malate + NADP+  (chloroplast)
   Genes: CRv4_Au5_s9_g15688_t1

9. Malic enzyme  NAD   mitochondrial, EC 1.1.1.38, 1.1.1.39
   L-Malate + NAD+ => CO2 + NADH + Pyruvate  (mitochondria)
   Genes: CRv4_Au5_s6_g12772_t1

10. Phosphoenolpyruvate carboxylase, EC 4.1.1.31
   CO2 + H2O + Phosphoenolpyruvate => H+ + Oxaloacetate + Phosphate  (cytosol)
   Genes: CRv4_Au5_s16_g6527_t1 or CRv4_Au5_s3_g10589_t1

11. Pyruvate phosphate dikinase, EC 2.7.9.1
   ATP + Phosphate + Pyruvate => AMP + 2 H+ + Phosphoenolpyruvate + Diphosphate  (chloroplast)
   Genes: CRv4_Au5_s10_g148_t1

12. Phosphoribulokinase, EC 2.7.1.19
   ATP + D-Ribulose 5-phosphate => ADP + H+ + D-Ribulose 1,5-bisphosphate  (chloroplast)
   Genes: CRv4_Au5_s12_g4160_t1

13. Ribulose-bisphosphate carboxylase, EC 4.1.1.39
   CO2 + H2O + D-Ribulose 1,5-bisphosphate => 2 3-Phospho-D-glycerate + 2 H+  (chloroplast)
   Genes: (CRv4_Au5_s2_g9202_t1 and CRv4_Au5_s2_g9203_t1) or (CRv4_Au5_s2_g9202_t1 and CRv4_Au5_s2_g9203_t1)

Genes: CRv4_Au5_s10_g680_t1, CRv4_Au5_s6_g13094_t1, CRv4_Au5_s1_g1108_t1, CRv4_Au5_s2_g8669_t1, CRv4_Au5_s1_g1191_t1, CRv4_Au5_s9_g15785_t1, CRv4_Au5_s13_g5206_t2, CRv4_Au5_s4_g11737_t1, CRv4_Au5_s4_g11738_t1, CRv4_Au5_s9_g15788_t1, CRv4_Au5_s9_g15688_t1, CRv4_Au5_s6_g12772_t1, CRv4_Au5_s16_g6527_t1, CRv4_Au5_s3_g10589_t1, CRv4_Au5_s10_g148_t1, CRv4_Au5_s12_g4160_t1, CRv4_Au5_s2_g9202_t1, CRv4_Au5_s2_g9203_t1, CRv4_Au5_s3_g10858_t1